EC 4.2.3.1: threonine synthase (BRENDA) (part 1 of 2)
Reaction: O-phospho-L-homoserine + H2O = L-threonine + phosphate
Class: Lyases > Carbon-oxygen lyases > Acting on phosphates
Synonyms: synthase, threonine, threonine synthetase, EC 4.2.99.2, TS, ThrS, threonine synthase, MtTS, THR4, threonine synthase (gene MA1610)
BRENDA pathways: purine metabolism; serine metabolism; threonine metabolism
KEGG pathways: Biosynthesis of secondary metabolites; Glycine, serine and threonine metabolism; Microbial metabolism in diverse environments; Valine, leucine and isoleucine biosynthesis; Vitamin B6 metabolism
MetaCyc pathways: L-threonine biosynthesis; L-threonine degradation V

Protein in Arabidopsis thaliana: studied in [Curien 1996, Laber 1999, Curien 1998, Thomazeau 2001a, Curien 2003]; TS1 (Q9S7B5) [Thomazeau 2001b, Mas-Droux 2006, Kaur 2017]
Reaction and mechanism in Arabidopsis thaliana: O-phospho-L-homoserine + H2O = L-threonine + phosphate (mechanism) [Curien 1998]; O-phospho-L-homoserine + H2O = L-threonine + phosphate (reaction proceeds via phosphate removal and isomerization from primary to secondary alcohol) [Mas-Droux 2006]
Natural substrates and products in Arabidopsis thaliana: O-phospho-L-homoserine + H2O -> L-threonine + phosphate (enzyme at the metabolic branch point between methionine and threonine biosynthesis) [Curien 2003]; O-phospho-L-homoserine + H2O -> L-threonine + phosphate (last reaction in the synthesis of threonine from aspartate) [Thomazeau 2001b]; O-phospho-L-homoserine + H2O -> L-threonine + phosphate (threonine synthesis in eukaryotes) [Mas-Droux 2006]; O-phospho-L-homoserine + H2O -> L-threonine + phosphate [Kaur 2017]
Substrates and products in Arabidopsis thaliana: O-phospho-L-homoserine + H2O => L-threonine + phosphate [Curien 1996, Laber 1999]; O-phospho-L-homoserine + H2O -> L-threonine + phosphate [Curien 1998, Curien 2003, Thomazeau 2001b]
Cofactors in Arabidopsis thaliana: pyridoxal 5'-phosphate [Kaur 2017]
Metals and ions in Arabidopsis thaliana: Zn2+ (contains a zinc ribbon domain) [Kaur 2017]
Activators (+) in Arabidopsis thaliana: S-adenosylmethionine (3-20fold increase of specific activity in various recombinant enzymes at 0.2 mM) [Curien 1996]; S-adenosylmethionine (same binding site as inhibitor AMP, 85fold increase of activity, maximum activity at 0.06-0.25 mM) [Laber 1999]; S-adenosylmethionine (affects both Km and Vmax by allosteric and cooperative transition of enzyme, two mol per mol enzyme, 25fold decrease of Km at 0.06 mM) [Curien 1998]; S-adenosyl-L-methionine (activates) [Curien 2003]; S-adenosyl-L-methionine [Thomazeau 2001b]; S-adenosylmethionine (activates) [Mas-Droux 2006]
Inhibitors (-) in Arabidopsis thaliana: AMP (same binding site as S-adenosylmethionine) [Laber 1999]; AMP [Curien 2003]
KM in Arabidopsis thaliana: 0.03 mM for O-phosphohomoserine (in presence of S-adenosylmethionine) [Laber 1999]; 0.12 mM for O-phosphohomoserine (without S-adenosylmethionine) [Laber 1999]
kcat in Arabidopsis thaliana: 0.0333 s-1 for O-phosphohomoserine (without S-adenosylmethionine) [Laber 1999]; 0.86 s-1 for O-phosphohomoserine (in presence of S-adenosylmethionine) [Laber 1999]; 0.4 s-1 for O-phosphohomoserine (without S-adenosylmethionine) [Curien 1998]; 3.5 s-1 for O-phosphohomoserine (at 0.06 mM S-adenosylmethionine) [Curien 1998]
Specific activity in Arabidopsis thaliana: 0.00098-0.00246 µmol/min/mg (purified enzyme from cloned gene) [Curien 1996]; 3.8 µmol/min/mg [Curien 1998]
Localisation in Arabidopsis thaliana: chloroplast [Laber 1999]
Source tissue in Arabidopsis thaliana: leaf [Curien 1996]
Subunits in Arabidopsis thaliana: dimer (2 * 58000, comparison of nucleotide sequence and molecular mass of native enzyme) [Curien 1996, Laber 1999]; identification of active site amino acids [Curien 1996]; dimer (N-terminal amino acids involved in dimerization) [Laber 1999]; dimer [Curien 1998]; dimer (four-domain dimer with a two-stranded beta-sheet arm protruding from one monomer onto the other) [Thomazeau 2001b]
Molecular weight in Arabidopsis thaliana: 58000 Da (2 * 58000, comparison of nucleotide sequence and molecular mass of native enzyme) [Curien 1996, Laber 1999]; 110000 Da (gel filtration) [Curien 1996, Laber 1999, Curien 1998]
pH optimum in Arabidopsis thaliana: 8.5 (enzyme assay at) [Laber 1999]; 8 (enzyme assay at) [Curien 1998]
Temperature optimum in Arabidopsis thaliana: 20 °C (enzyme assay at) [Laber 1999]; 30 °C (enzyme assay at) [Curien 1998]
Storage in Arabidopsis thaliana: -80°C, Na-HEPES buffer, pH 7.5, several months, no loss of activity [Curien 1998]
Crystal structure in Arabidopsis thaliana: x-ray diffraction studies [Laber 1999]; hanging-drop vapour-diffusion method at 293 K. Selenomethionine-substituted apo threonine synthase, 14 Met residues in 58000 Da [Thomazeau 2001a]; hanging-drop vapour-diffusion method, crystal structure of apo threonine synthase as solved at 2.25 A resolution from triclinic crystals [Thomazeau 2001b]; crystallographic structure of Arabidopsis thaliana threonine synthase in complex with pyridoxal phosphate and with pyridoxal phosphate and S-adenosylmethionine [Mas-Droux 2006]; hanging drop method, 4°C, pH 6.5, resolution of 2.6 A [Mas-Droux 2006]
Cloning in Arabidopsis thaliana: expressed in Escherichia coli [Curien 1996, Laber 1999, Curien 1998]
Purification in Arabidopsis thaliana: native and recombinant enzymes [Curien 1996]; recombinant enzyme [Curien 1998]
Application in Arabidopsis thaliana: agriculture (possible herbicide target) [Laber 1999, Curien 1998]; nutrition (interesting with respect to attempts to obtain transgenic plants with elevated levels of essential amino acids Met, Lys, Thr) [Curien 1998]; agriculture (as one of the few enzymes that are cross-activated by the product of another pathway, S-adenosyl-L-methionine, it has a potential application as a target for herbicides) [Thomazeau 2001b]
Names used in Arabidopsis thaliana: TS [Thomazeau 2001b]; threonine synthase [Mas-Droux 2006]

Protein in Escherichia coli: studied in [Parsot 1983, Shames 1984, Farrington 1993, Laber 1994, Muhitch 1997, Lee 2005, Morneau 2012]; thrC (P00934) [Kaur 2017]
Reaction and mechanism in Escherichia coli: O-phospho-L-homoserine + H2O = L-threonine + phosphate (inhibitor studies concerning mechanism, model of stepwise catalytic mechanism) [Farrington 1993]; O-phospho-L-homoserine + H2O = L-threonine + phosphate (mechanism) [Laber 1994]; O-phospho-L-homoserine + H2O = L-threonine + phosphate (reaction proceeds via phosphate removal and isomerization from primary to secondary alcohol) [Lee 2005]
Natural substrates and products in Escherichia coli: O-phospho-L-homoserine -> ? (studies on regulatory properties) [Muhitch 1997]; O-phospho-L-homoserine + H2O -> L-threonine + phosphate (threonine synthesis in eukaryotes) [Lee 2005]; O-phospho-L-homoserine + H2O -> L-threonine + phosphate [Kaur 2017]
Substrates and products in Escherichia coli: O-phospho-L-homoserine + H2O => L-threonine + phosphate [Parsot 1983, Shames 1984]; DL-3-chloroalanine => pyruvate + NH3 + HCl (beta-elimination) [Laber 1994]; DL-vinylglycine + H2O => L-threonine [Laber 1994]; L-allo-threonine + H2O => 2-oxobutyrate + NH3 (beta-elimination) [Laber 1994]; L-serine => pyruvate + NH3 (beta-elimination) [Laber 1994]; half-transamination reactions [Laber 1994]; threonine -> 2-oxobutyrate + NH3 (beta-elimination) [Laber 1994]; O-phospho-L-homoserine + H2O -> L-threonine + phosphate [Morneau 2012]
Cofactors in Escherichia coli: pyridoxal 5'-phosphate [Kaur 2017]
Metals and ions in Escherichia coli: Zn2+ (contains a zinc ribbon domain) [Kaur 2017]
Inhibitors (-) in Escherichia coli: L-threo-3-hydroxyhomoserine (marked inhibition at 5 mM, abolished by 60 mM Mg2+) [Shames 1984]; L-2-amino-3[(phosphonomethyl)thio]propionic acid (Ki: 0.00011 mM, "slow, tight" inhibition kinetics) [Farrington 1993]; L-threo-3-hydroxyhomoserine (Ki: 0.006 mM) [Farrington 1993]; phosphonovaleric acid (Ki: 0.031 mM) [Farrington 1993]; DL-2-amino-3[(phosphonomethyl)thio]propionic acid (Ki: 0.057 mM, kinact: 1.44 min-1) [Laber 1994]; DL-E-2-amino-5-phosphono-4-pentenoic acid (Ki: 0.54 mM) [Laber 1994]; L-2,3-methanohomoserine phosphate (Ki: 0.01 mM) [Laber 1994]; L-2-amino-3[(phosphonomethyl)thio]propionic acid (Ki: 0.011 mM) [Laber 1994]; L-3-hydroxyhomoserine (Ki: 0.05 mM) [Laber 1994]
Ki in Escherichia coli: 0.006 mM for L-threo-3-hydroxyhomoserine [Farrington 1993]; 0.031 mM for phosphonovaleric acid [Farrington 1993]; 0.01 mM for L-2,3-methanohomoserine phosphate [Laber 1994]; 0.011 mM for L-2-amino-3[(phosphonomethyl)thio]propionic acid [Laber 1994]; 0.05 mM for L-3-hydroxyhomoserine [Laber 1994]; 0.057 mM for DL-2-amino-3[(phosphonomethyl)thio]propionic acid (kinact: 1.44 min-1) [Laber 1994]; 0.54 mM for DL-E-2-amino-5-phosphono-4-pentenoic acid [Laber 1994]
KM in Escherichia coli: 0.5 mM for O-phosphohomoserine [Laber 1994]; 0.34 mM for O-phospho-L-homoserine (pH 8.0, 25°C) [Morneau 2012]
kcat in Escherichia coli: 7.33 s-1 for O-phosphohomoserine [Laber 1994]; 4 s-1 for O-phospho-L-homoserine (pH 8.0, 25°C) [Morneau 2012]
Specific activity in Escherichia coli: 7.7 µmol/min/mg (purified enzyme from cloned gene) [Parsot 1983]; homozygous line from plant 829-2 exhibits 10.1fold and 2.1fold higher activity without and with 0.2 mmol/l S-adenosyl methionine compared to wild type. Homozygous line from plant 829-9 exhibits 25.2fold and 3.8fold higher activity without and with 0.2 mmol/l S-adenosyl methionine compared to wild type. Homozygous line from plant 829-14 exhibits 6.5fold and 1.5fold higher activity without and with 0.2 mmol/l S-adenosyl methionine compared to wild type [Lee 2005]
Source tissue in Escherichia coli: cell culture [Muhitch 1997]; cell suspension culture (suspension culture of Nicotiana tabacum cells expressing E. coli enzyme) [Muhitch 1997]
Subunits in Escherichia coli: determination of N-terminal amino acid sequence [Parsot 1983]
Molecular weight in Escherichia coli: 46000-48000 Da (gel filtration) [Parsot 1983]
pH optimum in Escherichia coli: 7.5 (enzyme assay at) [Farrington 1993]; 7.8 (enzyme assay at, recombinant enzyme) [Muhitch 1997]; 8.7 [Morneau 2012]
Temperature optimum in Escherichia coli: 37 °C (enzyme assay at, recombinant enzyme) [Muhitch 1997]
Cloning in Escherichia coli: expressed in Nicotiana tabacum [Muhitch 1997]; expression in transgenic Arabidopsis [Lee 2005]
Application in Escherichia coli: medicine (possibly involved in formation of bacteriocidal antimetabolites) [Shames 1984]; analysis (continuous, coupled spectrophotometric threonine synthase assay. The sequential actions of threonine deaminase and hydroxyisocaproate dehydrogenase convert the L-Thr product of TS to alpha-ketobutyrate and then to 2-hydroxybutyrate, respectively, and are monitored as the decrease in absorbance at 340 nm resulting from the concomitant oxidation of beta-nicotinamide adenine dinucleotide to NAD+ by hydroxyisocaproate dehydrogenase) [Morneau 2012]
Names used in Escherichia coli: threonine synthase [Lee 2005]

Protein in Lemna aequinoctialis: studied in [Giovanelli 1984]; Hegelm. 6746 [Giovanelli 1986]
Reaction and mechanism in Lemna aequinoctialis: O-phospho-L-homoserine + H2O = L-threonine + phosphate (mechanism) [Giovanelli 1984]
Substrates and products in Lemna aequinoctialis: O-phospho-L-homoserine + H2O => L-threonine + phosphate [Giovanelli 1984, Giovanelli 1986]
Activators (+) in Lemna aequinoctialis: S-adenosylmethionine (allosteric activator, maximal activation at 0.1-0.2 mM) [Giovanelli 1984]
Inhibitors (-) in Lemna aequinoctialis: L-cysteine (26% inhibition at 1 mM, reversible) [Giovanelli 1984]; O-phospho-DL-threonine [Giovanelli 1984]; O-phospho-L-serine [Giovanelli 1984]; Vinylglycine (22% inhibition at 10 mM) [Giovanelli 1984]; AMP (50% inhibition at 40 mM, reversible, depends on phosphohomoserine concentration) [Giovanelli 1986]; AMP-derivatives [Giovanelli 1986]; GMP (25% inhibition at 67 mM) [Giovanelli 1986]; IMP (23% inhibition at 67 mM) [Giovanelli 1986]; phosphate (50% inhibition at 1 mM, competitive, reversible, depends on phosphohomoserine concentration) [Giovanelli 1986]
KM in Lemna aequinoctialis: 0.002-0.007 mM for O-phospho-L-homoserine (at saturating S-adenosylmethionine concentrations) [Giovanelli 1984]
Specific activity in Lemna aequinoctialis: 0.0261 µmol/min/mg [Giovanelli 1984]
Localisation in Lemna aequinoctialis: chloroplast [Giovanelli 1986]
Subunits in Lemna aequinoctialis: amino acid analysis [Giovanelli 1984]
pH optimum in Lemna aequinoctialis: 8 [Giovanelli 1984]
pH range in Lemna aequinoctialis: 7-8.5 [Giovanelli 1984]
Stability in Lemna aequinoctialis: bovine serum albumine stabilizes [Giovanelli 1984]
Storage in Lemna aequinoctialis: -80°C, pH 7.8, several months [Giovanelli 1984]

Protein in Mycobacterium tuberculosis: thrC (P9WG59) [Covarrubias 2008, Kaur 2017]
Reaction and mechanism in Mycobacterium tuberculosis: O-phospho-L-homoserine + H2O = L-threonine + phosphate (analyzed crystal structure gives new insights into the catalytic mechanism of threonine synthase in general, specifically by suggesting the direct involvement of the phosphate moiety of the cofactor, rather than the inorganic phosphate product, in transferring a proton from C4 to Cgamma in the formation of the alphabeta-unsaturated aldimine) [Covarrubias 2008]
Natural substrates and products in Mycobacterium tuberculosis: O-phospho-L-homoserine + H2O -> L-threonine + phosphate [Kaur 2017]
Substrates and products in Mycobacterium tuberculosis: O-phospho-L-homoserine + H2O -> L-threonine + phosphate [Covarrubias 2008]
Cofactors in Mycobacterium tuberculosis: pyridoxal 5'-phosphate (MtTS is not influenced by S-adenosylmethionine) [Covarrubias 2008]; pyridoxal 5'-phosphate [Kaur 2017]
Metals and ions in Mycobacterium tuberculosis: Zn2+ (contains a zinc ribbon domain) [Kaur 2017]
KM in Mycobacterium tuberculosis: 1.2 mM for O-phospho-L-homoserine [Covarrubias 2008]
kcat in Mycobacterium tuberculosis: 7.3 s-1 for O-phospho-L-homoserine [Covarrubias 2008]
Specific activity in Mycobacterium tuberculosis: 1.05 µmol/min/mg [Covarrubias 2008]
Variants in Mycobacterium tuberculosis: a deletion of the MtTS gene generated a strain of Mycobacterium tuberculosis that requires threonine for growth [Covarrubias 2008]
Subunits in Mycobacterium tuberculosis: homodimer (crystal structure) [Covarrubias 2008]
pH optimum in Mycobacterium tuberculosis: 8.4 (assay at) [Covarrubias 2008]
Temperature optimum in Mycobacterium tuberculosis: 25 °C (assay at) [Covarrubias 2008]
pH stability in Mycobacterium tuberculosis: 7 (MtTS is inactivated at pH 7 or below) [Covarrubias 2008]
Thermal stability in Mycobacterium tuberculosis: 60 °C (MtTS loses less than 10% of the initial activity during a 10 min incubation) [Covarrubias 2008]
Crystal structure in Mycobacterium tuberculosis: refined to 2.5 A. The structure of MtTS has a homodimeric organization in which the two subunits are related by a non-crystallographic 2fold axis. Each subunit is composed of three domains [Covarrubias 2008]
Cloning in Mycobacterium tuberculosis: expressed as a His-tagged fusion protein [Covarrubias 2008]
Purification in Mycobacterium tuberculosis: using Ni-NTA chromatography [Covarrubias 2008]
Names used in Mycobacterium tuberculosis: MtTS [Covarrubias 2008]; threonine synthase [Covarrubias 2008]

Protein in Bacillus subtilis: wild type and various mutant enzymes [Skarstedt 1973]; studied in [Schildkraut 1973]; phylogenetic comparison to other Bacillus subtilis enzymes [Parsot 1986, Parsot 1987]
Reaction and mechanism in Bacillus subtilis: O-phospho-L-homoserine + H2O = L-threonine + phosphate (mechanism of phosphohomoserine dephosphorylation/deamination activity) [Schildkraut 1973]; O-phospho-L-homoserine + H2O = L-threonine + phosphate (mechanism) [Parsot 1986]
Substrates and products in Bacillus subtilis: O-phospho-L-homoserine + H2O => L-threonine + phosphate [Skarstedt 1973, Schildkraut 1973, Parsot 1986, Parsot 1987]; threonine => 2-oxobutyrate + NH3 (genetic evidence for identity of protein with both activities) [Skarstedt 1973]; phosphohomoserine => 2-oxobutyrate + phosphate + ? (bypass of threonine in isoleucine biosynthesis) [Schildkraut 1973]; threonine => 2-oxobutyrate + NH3 [Schildkraut 1973]
Cofactors in Bacillus subtilis: pyridoxal 5'-phosphate [Skarstedt 1973]
Inhibitors (-) in Bacillus subtilis: L-cysteine [Skarstedt 1973]; sulfate [Skarstedt 1973]
Specific activity in Bacillus subtilis: 0.014 µmol/min/mg (mutation Ile-3) [Skarstedt 1973]; 0.018 µmol/min/mg (wild type) [Skarstedt 1973]; 8.8 µmol/min/mg (mutation SprA-44) [Skarstedt 1973]
pH optimum in Bacillus subtilis: 7.5 (enzyme assay at) [Skarstedt 1973]; 8 (enzyme assay at) [Schildkraut 1973]
Temperature optimum in Bacillus subtilis: 35 °C (enzyme assay at) [Skarstedt 1973]
Cloning in Bacillus subtilis: expressed in Escherichia coli [Parsot 1986]
Purification in Bacillus subtilis: partial [Skarstedt 1973]

Protein in Thermus thermophilus: studied in [Omi 2003, Shoji 2014]; TTHA0491 (Q5SL02) [Murakawa 2011]; TthHB5018_04960 (P83823), TTHA0491 (Q5SL02) [Kaur 2017]
Reaction and mechanism in Thermus thermophilus: O-phospho-L-homoserine + H2O = L-threonine + phosphate (the phosphate ion released from O-phospho-L-homoserine by gamma-elimination acts as the base catalyst for the addition of water at Cbeta of the alpha-aminocrotonate aldimine, thereby providing the basis of the reaction specificity. The phosphate ion also accelerates the protonation/deprotonation at Cgamma) [Murakawa 2011]
Natural substrates and products in Thermus thermophilus: O-phospho-L-homoserine + H2O -> L-threonine + phosphate [Kaur 2017]
Substrates and products in Thermus thermophilus: O-phospho-L-homoserine + H2O -> L-threonine + phosphate [Omi 2003]; L-vinylglycine + phosphate + H2O -> L-threonine + phosphate (in the presence of phosphate, L-threonine is formed with kcat and reaction specificity comparable with those when O-phospho-L-homoserine is used as the substrate. In the absence of phosphate or when sulfate is used in place of phosphate, only the side reaction product, alpha-ketobutyrate, is formed. Compared with the more acidic sulfate ion, the phosphate ion decreases the energy levels of the transition states of the addition of water at the Cbeta of the PLP-alpha-aminocrotonate aldimine and the transaldimination to form L-threonine. Threonine synthase is in the closed form, when the substrate and the intermediates are bound to the enzyme) [Murakawa 2011]; O-phospho-L-homoserine + H2O -> L-threonine + phosphate (product: reaction is 99% specific for L-threonine formation. Minor product is 2-ketobutanoate) [Murakawa 2011]
Cofactors in Thermus thermophilus: pyridoxal 5'-phosphate [Murakawa 2011, Kaur 2017]
kcat in Thermus thermophilus: 0.034 s-1 for phosphate (pH 8.0, 25°C) [Murakawa 2011]; 0.61 s-1 for L-Vinylglycine (pH 8.0, 25°C) [Murakawa 2011]; 0.8 s-1 for O-phospho-L-homoserine (pH 8.0, 25°C) [Murakawa 2011]
kcat/KM in Thermus thermophilus: 0.0013 mM-1 s-1 for phosphate (pH 8.0, 25°C) [Murakawa 2011]; 0.0059 mM-1 s-1 for L-Vinylglycine (pH 8.0, 25°C) [Murakawa 2011]; 5.2 mM-1 s-1 for O-phospho-L-homoserine (pH 8.0, 25°C) [Murakawa 2011]
Crystal structure in Thermus thermophilus: hanging drop vapour diffusion method at 293 K, unligated enzyme form and complex with substrate analogue 2-amino-5-phosphonopentanoic acid, structure determined at 2.15 A and 2.0 A resolution [Omi 2003]; apo-protein and in complex with 2-amino-5-phosphonopentanoic acid and with (E)-4-(3-hydroxy-2-methyl-5-(phosphonooxymethyl)pyridin-4-yl)-2-oxobut-3-enoic acid. The enzyme does not undergo any global conformational change upon the binding of pyridoxal 5'-phosphate. The binding of the substrate analog 2-amino-5-phosphonopentanoic acid to the holoenzyme induces a large conformational change from the open to the closed form in which the small domain moves as a rigid body to close the active site. This closed structure is maintained in the complex with (E)-4-(3-hydroxy-2-methyl-5-(phosphonooxymethyl)pyridin-4-yl)-2-oxobut-3-enoic acid, indicating that threonine synthase is in the closed form in the enamine and the pyridoxal 5'-phosphate-alpha-aminocrotonate aldimine intermediates [Murakawa 2011]; comparative QM/MM calculations. The base that abstracts a proton from the attacking water is the epsilon-amino group of Lys61 rather than the phosphate ion. The phosphate ion is important for stabilizing the transition state of the normal transaldimination to form L-threonine by making a hydrogen bond with the hydroxy group of the L-threonine moiety. Proposal of a mechanism, in which a proton temporarily resides at the phenolate O3' of pyridoxal-5'-phosphate, for the transaldimination process [Shoji 2014]
Cloning in Thermus thermophilus: expression in Escherichia coli [Murakawa 2011]
Names used in Thermus thermophilus: ThrS [Omi 2003, Shoji 2014]

Protein in Neurospora crassa: studied in [Flavin 1960]
Reaction and mechanism in Neurospora crassa: O-phospho-L-homoserine + H2O = L-threonine + phosphate (reaction proceeds via phospate removal and isomerization from primary to secondary alcohol) [Flavin 1960]
Substrates and products in Neurospora crassa: O-phospho-L-homoserine + H2O => L-threonine + phosphate [Flavin 1960]
Cofactors in Neurospora crassa: pyridoxal 5'-phosphate (required cofactor) [Flavin 1960]
Inhibitors (-) in Neurospora crassa: KCN (22% inhibition at 1 mM) [Flavin 1960]; L-cysteine (85% inhibition at 35 mM) [Flavin 1960]; NH2OH (65% inhibition at 1 mM) [Flavin 1960]; phosphate (40% inhibition at 50 mM) [Flavin 1960]; phospho-threonine (35% inhibition at 10 mM) [Flavin 1960]
Specific activity in Neurospora crassa: 1.73 µmol/min/mg [Flavin 1960]
pH optimum in Neurospora crassa: 7.3 (enzyme assay at) [Flavin 1960]
Temperature optimum in Neurospora crassa: 30 °C (enzyme assay at) [Flavin 1960]
pH stability in Neurospora crassa: 5.2 (inactivation and precipitation below) [Flavin 1960]
Storage in Neurospora crassa: -15°C, glycylglycine, several months [Flavin 1960]

Protein in Pisum sativum: studied in [Thoen 1978]
Substrates and products in Pisum sativum: O-phospho-L-homoserine + H2O => L-threonine + phosphate [Thoen 1978]
Cofactors in Pisum sativum: pyridoxal 5'-phosphate (maximal activity at 0.4-1.0 mM) [Thoen 1978]; pyridoxal 5'-phosphate (required cofactor) [Thoen 1978]
Activators (+) in Pisum sativum: S-adenosylmethionine (allosteric activator, 4fold increase of Vmax, 3.3fold decrease of substrate Km at 0.4 mM) [Thoen 1978]
Inhibitors (-) in Pisum sativum: L-cysteine (80% inhibition at 1 mM in presence of S-adenosylmethionine) [Thoen 1978]
KM in Pisum sativum: 1.3-2.7 mM for O-phosphohomoserine [Thoen 1978]
Specific activity in Pisum sativum: 0.012 µmol/min/mg [Thoen 1978]
Source tissue in Pisum sativum: seedling [Thoen 1978]
Molecular weight in Pisum sativum: 190000 Da (gel filtration) [Thoen 1978]
pH optimum in Pisum sativum: 7.4 [Thoen 1978]
pH range in Pisum sativum: 6.8-8.4 [Thoen 1978]
Purification in Pisum sativum: partial [Thoen 1978]

Protein in Corynebacterium glutamicum: studied in [Malumbres 1994]
Substrates and products in Corynebacterium glutamicum: O-phospho-L-homoserine + H2O => L-threonine + phosphate [Malumbres 1994]
Cofactors in Corynebacterium glutamicum: pyridoxal 5'-phosphate [Malumbres 1994]
Specific activity in Corynebacterium glutamicum: 3.6 µmol/min/mg [Malumbres 1994]
Subunits in Corynebacterium glutamicum: monomer (1 * 52800, SDS-PAGE) [Malumbres 1994]; tertiary structure [Malumbres 1994]
Molecular weight in Corynebacterium glutamicum: 52800 Da (1 * 52800, SDS-PAGE) [Malumbres 1994]; 53000 Da (gel filtration) [Malumbres 1994]
Cloning in Corynebacterium glutamicum: expressed in Escherichia coli [Malumbres 1994]
Purification in Corynebacterium glutamicum: native enzyme [Malumbres 1994]

Protein in Glycine max: wild type and several methionine-overproducing strains [Greenberg 1988]
Substrates and products in Glycine max: O-phospho-L-homoserine + H2O => L-threonine + phosphate [Greenberg 1988]
Inhibitors (-) in Glycine max: L-cysteine (strong inhibition at 0.5 mM) [Greenberg 1988]
Specific activity in Glycine max: activity with addition of several amino acids to several mutant cell lines [Greenberg 1988]
Localisation in Glycine max: chloroplast (not exclusively in stroma) [Greenberg 1988]
Source tissue in Glycine max: cell culture [Greenberg 1988]; cell suspension culture [Greenberg 1988]
pH optimum in Glycine max: 7.3 (enzyme assay at) [Greenberg 1988]
Temperature optimum in Glycine max: 30 °C (enzyme assay at) [Greenberg 1988]
Storage in Glycine max: -80°C, MOPS-buffer, pH 7.5, EDTA, dithioerythritol, 2-benzothiazolethiol, glycerol, polyvinylpyrrolidone, several months, no loss of activity [Greenberg 1988]

Protein in Methanosarcina acetivorans C2A: studied in [Graham 2009]
Substrates and products in Methanosarcina acetivorans C2A: O-phospho-L-homoserine + H2O -> L-threonine + phosphate [Graham 2009]
kcat in Methanosarcina acetivorans C2A: 4080 s-1 for O-phospho-L-homoserine [Graham 2009]
Specific activity in Methanosarcina acetivorans C2A: 1.6 µmol/min/mg [Graham 2009]
Subunits in Methanosarcina acetivorans C2A: homotrimer (3 * 48000 (calculated 49100), SDS-PAGE, gelfiltration) [Graham 2009]
Molecular weight in Methanosarcina acetivorans C2A: 48000 Da (3 * 48000 (calculated 49100), SDS-PAGE, gelfiltration) [Graham 2009]; 135000 Da (gel filtration) [Graham 2009]
Cloning in Methanosarcina acetivorans C2A: His-tagged version expressed in Escherichia coli BL21(DE3) [Graham 2009]
Purification in Methanosarcina acetivorans C2A: Ni2+-affinity chromatography [Graham 2009]
Names used in Methanosarcina acetivorans C2A: threonine synthase (gene MA1610) [Graham 2009]

References:
[Flavin 1960] Flavin, M.; Slaughter, C. Purification and properties of threonine synthetase of Neurospora (1960), J. Biol. Chem., 235, 1103-1108.
[Skarstedt 1973] Skarstedt, M.T.; Greer, S.B. Threonine synthetase of Bacillus subtilis. The nature of an associated dehydratase activity (1973), J. Biol. Chem., 248, 1032-1044.
[Schildkraut 1973] Schildkraut, I.; Greer, S. Threonine synthetase-catalyzed conversion of phosphohomoserine to alpha-ketobutyrate in Bacillus subtilis (1973), J. Bacteriol., 115, 777-785.
[Thoen 1978] Thoen, A.; Rognes, S.E.; Aarnes, H. Biosynthesis of threonine from homoserine in pea seedlings. II. Threonine synthase (1978), Plant Sci. Lett., 13, 113-119.
[Parsot 1983] Parsot, C.; Cossart, P.; Saint-Girons, I.; Cohen, G.N. Nucleotide sequence of thrC and of the transcription termination region of the threonine operon in Escherichia coli K12 (1983), Nucleic Acids Res., 11, 7331-7345.
[Giovanelli 1984] Giovanelli, J.; Veluthambi, K.; Thompson, G.A.; Mudd, S.H.; Datko, A.H. Threonine synthase of Lemna paucicostata Hegelm. 6746 (1984), Plant Physiol., 76, 285-292.
[Shames 1984] Shames, S.L.; Ash, D.E.; Wedler, F.C.; Villafranca, J.J. Interaction of aspartate and aspartate-derived antimetabolites with the enzymes of the threonine biosynthetic pathway of Escherichia coli (1984), J. Biol. Chem., 259, 15331-15339.
[Parsot 1986] Parsot, C. Evolution of biosynthetic pathways: a common ancestor for threonine synthase, threonine dehydratase and D-serine dehydratase (1986), EMBO J., 5, 3013-3019.
[Giovanelli 1986] Giovanelli, J.; Mudd, S.H.; Datko, A.H.; Thompson, G.A. Effects of orthophosphate and adenosine 5'-phosphate on threonine synthase and cystathionine gamma-synthase of Lemna paucicostata Hegelm. 6746 (1986), Plant Physiol., 81, 577-583.
[Parsot 1987] Parsot, C. A common origin for enzymes involved in the terminal step of the threonine and tryptophan biosynthetic pathways (1987), Proc. Natl. Acad. Sci. USA, 84, 5207-5210.
[Curien 1996] Curien, G.; Dumas, R.; Ravanel, S.; Douce, R. Characterization of an Arabidopsis thaliana cDNA encoding an S-adenosylmethionine-sensitive threonine synthase. Threonine synthase from higher plants (1996), FEBS Lett., 390, 85-90.
[Malumbres 1994] Malumbres, M.; Mateos, L.M.; Lumbreras, M.A.; Guerrero, C.; Martin, J.F. Analysis and expression of the thrC gene of Brevibacterium lactofermentum and characterization of the encoded threonine synthase (1994), Appl. Environ. Microbiol., 60, 2209-2219.
[Laber 1999] Laber, B.; Maurer, W.; Hanke, C.; Graefe, S.; Ehlert, S.; Messerschmidt, A.; Clausen, T. Characterization of recombinant Arabidopsis thaliana threonine synthase (1999), Eur. J. Biochem., 263, 212-221.
[Greenberg 1988] Greenberg, J.M.; Thompson, J.F.; Madison, J.T. Homoserine kinase and threonine synthase in methionine-overproducing soybean tissue cultures (1988), Plant Cell Rep., 7, 477-480.
[Farrington 1993] Farrington, G.K.; Kumar, A.; Shames, S.L.; Ewaskiewicz, J.I.; Ash, D.A.; Wedler, F.C. Threonine synthase of Escherichia coli: inhibition by classical and slow-binding analogues of homoserine phosphate (1993), Arch. Biochem. Biophys., 307, 165-174.
[Laber 1994] Laber, B.; Gerbling, K.P.; Harde, C.; Neff, K.H.; Nordhoff, E.; Pohlenz, H.D. Mechanisms of interaction of Escherichia coli threonine synthase with substrates and inhibitors (1994), Biochemistry, 33, 3413-3423.
[Curien 1998] Curien, G.; Job, D.; Douce, R.; Dumas, R. Allosteric activation of Arabidopsis threonine synthase by S-adenosylmethionine (1998), Biochemistry, 37, 13212-13221.
[Muhitch 1997] Muhitch, M.J. Effects of expressing E. coli threonine synthase in tobacco (Nicotiana tabacum L.) suspension culture cells on free amino acid levels, aspartate pathway enzyme activities and uptake of aspartate into the cells (1997), Plant Physiol., 150, 16-22.
[Thomazeau 2001a] Thomazeau, K.; Curien, G.; Thompson, A.; Dumas, R.; Biou, V. MAD on threonine synthase: the phasing power of oxidized selenomethionine (2001), Acta Crystallogr. Sect. D, 57, 1337-1340.
[Curien 2003] Curien, G.; Ravanel, S.; Dumas, R. A kinetic model of the branch-point between the methionine and threonine biosynthesis pathways in Arabidopsis thaliana (2003), Eur. J. Biochem., 270, 4615-4627.
[Omi 2003] Omi, R.; Goto, M.; Miyahara, I.; Mizuguchi, H.; Hayashi, H.; Kagamiyama, H.; Hirotsu, K. Crystal structures of threonine synthase from Thermus thermophilus HB8: conformational change, substrate recognition, and mechanism (2003), J. Biol. Chem., 278, 46035-46045.
[Thomazeau 2001b] Thomazeau, K.; Curien, G.; Dumas, R.; Biou, V. Crystal structure of threonine synthase from Arabidopsis thaliana (2001), Protein Sci., 10, 638-648.
[Lee 2005] Lee, M.; Martin, M.N.; Hudson, A.O.; Lee, J.; Muhitch, M.J.; Leustek, T. Methionine and threonine synthesis are limited by homoserine availability and not the activity of homoserine kinase in Arabidopsis thaliana (2005), Plant J., 41, 685-696.
[Mas-Droux 2006] Mas-Droux, C.; Biou, V.; Dumas, R. Allosteric threonine synthase. Reorganization of the pyridoxal phosphate site upon asymmetric activation through S-adenosylmethionine binding to a novel site (2006), J. Biol. Chem., 281, 5188-5196.
[Graham 2009] Graham, D.E.; Taylor, S.M.; Wolf, R.Z.; Namboori, S.C. Convergent evolution of coenzyme M biosynthesis in the Methanosarcinales: cysteate synthase evolved from an ancestral threonine synthase (2009), Biochem. J., 424, 467-478.
[Murakawa 2011] Murakawa, T.; Machida, Y.; Hayashi, H. Product-assisted catalysis as the basis of the reaction specificity of threonine synthase (2011), J. Biol. Chem., 286, 2774-2784.
[Covarrubias 2008] Covarrubias, A.S.; Högbom, M.; Bergfors, T.; Carroll, P.; Mannerstedt, K.; Oscarson, S.; Parish, T.; Jones, T.A.; Mowbray, S.L. Structural, biochemical, and in vivo investigations of the threonine synthase from Mycobacterium tuberculosis (2008), J. Mol. Biol., 381, 622-633.
[Morneau 2012] Morneau, D.J.; Abouassaf, E.; Skanes, J.E.; Aitken, S.M. Development of a continuous assay and steady-state characterization of Escherichia coli threonine synthase (2012), Anal. Biochem., 423, 78-85.
[Shoji 2014] Shoji, M.; Hanaoka, K.; Ujiie, Y.; Tanaka, W.; Kondo, D.; Umeda, H.; Kamoshida, Y.; Kayanuma, M.; Kamiya, K.; Shiraishi, K.; Machida, Y.; Murakawa, T.; Hayashi, H. A QM/MM study of the L-threonine formation reaction of threonine synthase: implications into the mechanism of the reaction specificity (2014), J. Am. Chem. Soc., 136, 4525-4533.
[Kaur 2017] Kaur, G.; Subramanian, S. Evolutionary analysis of a novel zinc ribbon in the N-terminal region of threonine synthase (2017), Cell Cycle, 16, 1918-1926 .